N-(9Z-octadecenoyl)-sphing-4-enine-1-phosphate (cpd41423) in ModelSEED biochemistry

formula C36H68NO6P, charge -2; SMILES CCCCCCCC/C=C\CCCCCCCC(=O)N[C@@H](COP(=O)([O-])[O-])[C@H](O)/C=C/CCCCCCCCCCCCC; InChIKey HOOJDMQIUTXSPU-RHPAUOISSA-L

Synonyms: (2S,3R,4E)-3-hydroxy-2-{[(9Z)-octadec-9-enoyl]amino}octadec-4-en-1-yl phosphate; C-18:1n-9-C1P(2-); Cer-1-P(d18:1/18:1n-9)(2-); N-oleoylsphing-4-enine 1-phosphate(2-)

ChEBI 85378

Formed in:
- N-(9Z-octadecenoyl)-sphing-4-enine-1-phosphate [inside] <=> N-(9Z-octadecenoyl)-sphing-4-enine-1-phosphate [outside] (rxn52140)